CO prevents inflammatory responses via inhibition of NFKB signaling pathway
Regulation of ROS Production and Vascular Function by Carbon Monoxide. Yoon Kyung Choi, et al. Oxid Med Cell Longev. 2012;2012:794237. PMC3425856, F4

CO prevents inflammatory responses via inhibition of NF-κB signaling pathway. (a) Inflammatory stimuli such as TNF-α and LPS lead to activation of ECs, which in turn activate inflammatory signaling cascades. The association between TLR4 and MyD88 inhibits IκB kinase activity, leading to NF-κB activation via p65/p50 nuclear translocation in TNF-α-stimulated ECs. CO significantly reduces TNF-α-induced Nox-mediated ROS generation, NF-κB activation and the expression of adhesion molecules such as ICAM-1, VCAM-1, and selectins. (b) Inflammatory stimuli induce (i) the recruitment of monocytes to the endothelium, thereby promoting their transmigration into the arterial intima, (ii) ECs apoptosis and (iii) VSMC proliferation. CO diminishes this inflammatory activation by reducing the expression of adhesion molecules, stimulating EC survival and inhibiting VSMC proliferation.

Automatic matches of the figure's words to Homo sapiens gene names (unchecked): MYD88, ICAM1, VCAM1
Automatic matches of the figure's words to Mus musculus gene names (unchecked): Myd88, smc, Eo
